Dithiothreitol
Xenopus laevis, Comparative Toxicogenomics Database, MeSH D004229

Interactions in context:
- Carmustine promotes the reaction [Dithiothreitol affects the activity of CFTR protein mutant form] (PMID 17849169)
